Stt3b (MGI:MGI:1915542)
GO-CAM causal activity model. Organism: Mus musculus.

Other statements:
- Stt3b (part of protein-containing complex) [PMID 28246125]